# hsa-miR-6752-5p

Organism: Mus musculus
Source: miRTarBase
Content: experimentally tested microRNA to target interactions; genes are those of the organism named

Weak evidence from HITS-CLIP聽, PMID 24038734 (1):
- Itga11 (integrin alpha 11)
